Casini2022 - Methanothermobacter marburgensis Marburg (BioModels MODEL2211290003): Riboflavin biosynthesis
Organism: Methanothermobacter marburgensis str. Marburg
10 reactions and 8 genes.

1. ArfA/Gch3: GTP cyclohydrolase III (GTPCIII2), EC 3.5.4.29
   Guanosine 5'-triphosphate + 3 H2O => 2 Phosphate + 3 Intracellular proton, H+_c + 2-amino-5-formylamino-6-(5-phospho-D-ribosylamino)pyrimidin-4(3H)-one, FAPy  (cytosol)
   Genes: ISG34_06915
   KEGG R07306

2. ArfB: 2-amino-5-formylamino-6-ribosylaminopyrimidin-4(3H)-one 5'-monophosphate deformylase (ArfB), EC 3.5.1.102
   2-amino-5-formylamino-6-(5-phospho-D-ribosylamino)pyrimidin-4(3H)-one, FAPy + H2O <=> formate + 2,5-diamino-6-(5-phospho-D-ribosylamino)pyrimidin-4(3H)-one, Apy + Intracellular proton, H+_c  (cytosol)
   Genes: ISG34_05100
   KEGG R09374

3. ArfC/RibD: 5-amino-6-(5-phosphoribosylamino)uracil reductase, 2,5-diamino-6-(5-phospho-D-ribosylamino)pyrimidin-4(3H)-one reductase (DROPPRx), EC 1.1.1.302
   2,5-diamino-6-(5-phospho-D-ribosylamino)pyrimidin-4(3H)-one, Apy + NADH + Intracellular proton, H+_c <=> 2,5-diamino-6-(5-phospho-D-ribitylamino)pyrimidin-4(3H)-one + NAD+  (cytosol)
   Genes: ISG34_03400
   KEGG R09375

4. 2,5-diamino-6-(5-phospho-D-ribitylamino)pyrimidin-4(3H)-one 2-aminohydrolase (DRTPPD), EC 3.5.4.-
   Intracellular proton, H+_c + H2O + 2,5-diamino-6-(5-phospho-D-ribitylamino)pyrimidin-4(3H)-one => 5-Amino-6-(5'-phospho-D-ribitylamino)uracil + Ammonia  (cytosol)
   KEGG R09377

5. 5-amino-6-(5-phospho-D-ribitylamino)uracil phosphohydrolase (PMDPHT), EC 3.1.3.104
   5-Amino-6-(5'-phospho-D-ribitylamino)uracil + H2O <=> 5-Amino-6-(1-D-ribitylamino)uracil, 4-(1-D-Ribitylamino)-5-aminouracil, ARP + Phosphate  (cytosol)
   KEGG R07280

6. RibH: 6,7-dimethyl-8-ribityllumazine synthase (RBFSa), EC 2.5.1.78
   5-Amino-6-(1-D-ribitylamino)uracil, 4-(1-D-Ribitylamino)-5-aminouracil, ARP + 3,4-dihydroxy-2-butanone-4-phosphate, 1-deoxy-L-glycero-tetrulose 4-phosphate => DIMETHYL-D-RIBITYL-LUMAZINE + 2 H2O + Phosphate + Intracellular proton, H+_c  (cytosol)
   Genes: ISG34_08765
   KEGG R04457

7. RibC: riboflavin synthase, 6,7-Dimethyl-8-(1-D-ribityl)lumazine:6,7-dimethyl-8-(1-D-ribityl)lumazine 2,3-butanediyltransferase (RBFSb), EC 2.5.1.9
   2 DIMETHYL-D-RIBITYL-LUMAZINE + Intracellular proton, H+_c => 5-Amino-6-(1-D-ribitylamino)uracil, 4-(1-D-Ribitylamino)-5-aminouracil, ARP + RIBOFLAVIN  (cytosol)
   Genes: ISG34_02905
   KEGG R00066

8. RibK: riboflavin kinase (RBFLVK), EC 2.7.1.161
   RIBOFLAVIN + Cytidine triphosphate <=> flavin mononucleotide + Cytidine diphosphate + Intracellular proton, H+_c  (cytosol)
   Genes: ISG34_00425
   KEGG R08574

9. RibL: FMN adenylyltransferase, FAD synthase (FMNAT), EC 2.7.7.2
   ATP + flavin mononucleotide => FAD + Diphosphate  (cytosol)
   Genes: ISG34_06105
   KEGG R00161

10. RibB: 3,4-Dihydroxy-2-butanone-4-phosphate synthase (DB4PS), EC 4.1.99.12
   D-Ribulose 5-phosphate => 3,4-dihydroxy-2-butanone-4-phosphate, 1-deoxy-L-glycero-tetrulose 4-phosphate + formate + Intracellular proton, H+_c  (cytosol)
   Genes: ISG34_00420
   KEGG R07281